SRI: innate immunity interactions
Curated in InnateDB. Organism: Homo sapiens.

- SRI physically associates with STAT3 (physical association). pull down, epithelial cell, embryonic kidney cell line, PMID 21988832